Whole-transcriptome Analysis of Fully Viable Energy Efficient Glycolytic-null Cancer Cells Established by Double Genetic Knockout of Lactate Dehydrogenase A/B or Glucose-6-Phosphate Isomerase
Whole-transcriptome Analysis of Fully Viable Energy Efficient Glycolytic-null Cancer Cells Established by Double Genetic Knockout of Lactate Dehydrogenase A/B or Glucose-6-Phosphate Isomerase. ELIZABETH MAZZIO, et al. Cancer Genomics Proteomics. 2020 Sep-Oct;17(5):469-497. PMC7472444, F4

. (A) Wiki Pathway analysis of LDHA/B DKO DEF changes observed in glycolysis, gluconeogenesis and mitochondrial TCA cycle pathways. (B) Wiki Pathway analysis of GPI KO DEF changes observed in glycolysis, gluconeogenesis and mitochondrial TCA cycle pathways. In red are the down-regulated transcripts and in green the up-regulated transcripts. Filtered by fold change <-2 or >2, p-Value<0.05.

Possible Homo sapiens genes, matched automatically to the figure's text: HK2, GPI, PFKP, ALDOC, ENO2, PCK1, LDHA, LDHB
